One carbon pool by folate in Arabidopsis thaliana
Subsystem of OptFlux repository model AraGEM, a genome-scale metabolic model of Arabidopsis thaliana. It holds 16 reactions and 17 genes.

reaction | equation | compartment | EC | gene rule | PMID
R00945_m: glycine hydroxymethyltransferase, putative / serine hydroxymethyltransferase, putative / serine/threonine aldolase, putative | 5,10-Methylenetetrahydrofolate + Glycine_m + H2O_m <=> Tetrahydrofolate + L-Serine_m | mitochondrion | 2.1.2.1 | SHM6 or SHM7 or EDA36 or SHM4 or SHM3 or SHM1 | -
R00936_c: bifunctional dihydrofolate reductase-thymidylate synthase 1 / DHFR-TS (THY-1) | Dihydrofolate + NADH + H+_c => Tetrahydrofolate + NAD+ | cytosol | 1.5.1.3 | THY-1 | -
R00943_c: formate--tetrahydrofolate ligase / 10-formyltetrahydrofolate synthetase (THFS) | Tetrahydrofolate + Formate + ATP_c <=> ADP_c + Orthophosphate_c + 10-Formyltetrahydrofolate | cytosol | 3.5.4.9, 6.3.4.3 | THFS or AT3G12290 | -
R00944_c: formyltetrahydrofolate deformylase, putative | 10-Formyltetrahydrofolate + H2O_c => Formate + Tetrahydrofolate | cytosol | 3.5.1.10 | AT4G17360 | -
R00945_c: glycine hydroxymethyltransferase, putative / serine hydroxymethyltransferase, putative / serine/threonine aldolase, putative | 5,10-Methylenetetrahydrofolate + Glycine_c + H2O_c <=> Tetrahydrofolate + L-Serine_c | cytosol | 2.1.2.1 | SHM6 or SHM7 or EDA36 or SHM4 or SHM3 or SHM1 | - Closed in the default model.
R04125_c: aminomethyltransferase, putative | Tetrahydrofolate + S-Aminomethyldihydrolipoylprotein <=> 5,10-Methylenetetrahydrofolate + NH3_c + Dihydrolipoylprotein | cytosol | 2.1.2.10 | AT1G11860 | -
R01220_c: tetrahydrofolate dehydrogenase/cyclohydrolase, putative | 5,10-Methylenetetrahydrofolate + NADP+ <=> 5,10-Methenyltetrahydrofolate + NADPH + H+_c | cytosol | 3.5.4.9 | AT3G12290 | -
R01655_c: formate--tetrahydrofolate ligase / 10-formyltetrahydrofolate synthetase (THFS) | 5,10-Methenyltetrahydrofolate + H2O_c <=> 10-Formyltetrahydrofolate + H+_c | cytosol | 3.5.4.9, 6.3.4.3 | THFS or AT3G12290 | -
R03940_c: formyltransferase, putative | L-Methionyl-tRNA(Met)_c + 10-Formyltetrahydrofolate => Tetrahydrofolate + N-Formylmethionyl-tRNA | cytosol | 2.1.2.9 | pde194 | -
R04326_c: phosphoribosylglycinamide formyltransferase | 5'-Phosphoribosylglycinamide + 5,10-Methenyltetrahydrofolate + H2O_c <=> 5'-Phosphoribosyl-N-formylglycinamide + Tetrahydrofolate | cytosol | 2.1.2.2 | AT1G31220 | -
R01224_c: methylenetetrahydrofolate reductase 2 (MTHFR2) | 5,10-Methylenetetrahydrofolate + NADPH + H+_c => 5-Methyltetrahydrofolate + NADP+ | cytosol | 1.5.1.20 | MTHFR2 or MTHFR1 | -
R01222_c: methylenetetrahydrofolate reductase 1 (MTHFR1) | 5,10-Methylenetetrahydrofolate + FADH2 <=> 5-Methyltetrahydrofolate + FAD | cytosol | 1.5.1.20 | MTHFR2 or MTHFR1 | -
R00946_c: 5-Methyltetrahydrofolate:L-homocysteine S-methyltransferase | 5-Methyltetrahydrofolate + L-Homocysteine => Tetrahydrofolate + L-Methionine | cytosol | 2.1.1.13 | NF | -
R02300_c: aminomethyltransferase, putative | 5,10-Methenyltetrahydrofolate + H2O_c => 5-Formyltetrahydrofolate | cytosol | 2.1.2.10 | AT1G11860 | -
R02301_c: 5-formyltetrahydrofolate cyclo-ligase (5,10-methenyltetrahydrofolate synthetase) (5-FCL) | ATP_c + 5-Formyltetrahydrofolate => ADP_c + Orthophosphate_c + 5,10-Methenyltetrahydrofolate | cytosol | 6.3.3.2 | COG0212 | -
R02101_c: bifunctional dihydrofolate reductase-thymidylate synthase 1 / DHFR-TS (THY-1) | dUMP + 5,10-Methylenetetrahydrofolate <=> Dihydrofolate + dTMP | cytosol | 1.5.1.3, 2.1.1.45, 1.5.1.3 | THY-1 | -

Genes: THY-1, THFS, AT3G12290, AT4G17360, SHM6, SHM7, EDA36, SHM4, SHM3, SHM1, MTHFR2, MTHFR1, AT1G11860, COG0212, pde194, AT1G31220, NF